A compound

Properties:
  Formula: C34H30FeN4O10
  Exact mass: 710.1311
  Mol weight: 710.47

Reactions:
  Dihydro-heme d1 + Acceptor <=> this compound + Reduced acceptor (R12698)

Pathways:
  Porphyrin metabolism (map00860)
  Biosynthesis of secondary metabolites (map01110)

This compound is Heme d1.
KEGG compound C22339

Cross-references:
  PubChem: 497619699
